Organism: Bos taurus
Type: enzyme
General function: Energy production and conversion

## Associated metabolites
Iron; Heme

Protein: Cytochrome b (gene cytb, UniProt C1K0L5, BMDBP01471)